Fatty Acid Metabolism in Plasmodium vivax Sal-1
Subsystem of iAM_Pv461, a genome-scale metabolic model of Plasmodium vivax Sal-1. It holds 3 reactions and 8 genes.
The model file names no subsystems; reactions are grouped by the subsystem or pathway that their identifiers have in BiGG, VMH, KEGG or MetaCyc, so a group may be only a fragment of its pathway.

- H+ + NADPH + O2 + Stearoyl-CoA (n-C18:0CoA) => 2 H2O + NADP+ + Octadecenoyl-CoA (n-C18:1CoA) in the cytosol. Stearoyl CoA desaturase  n C180CoA   n C181CoA (EC 1.14.19.1), encoded by PVX_080675 and PVX_115335 and PVX_100560. MetaNetX MNXR97240.
- ATP + CoA + Dodecanoate (n-C12:0) => AMP + Dodecanoyl-CoA (n-C12:0CoA) + Diphosphate in the cytosol. Long-Chain-Fatty-Acid Coenzyme A Ligase, encoded by PVX_002785 or PVX_079990 or PVX_114100 or PVX_100890 or PVX_113465.
- ATP + CoA + Tetradecenoate (n-C14:1) => AMP + Diphosphate + Tetradecenoyl-CoA (n-C14:1CoA) in the cytosol. Fatty acid  CoA ligase  tetradecenoate (EC 6.2.1.3), encoded by PVX_002785 or PVX_079990 or PVX_114100 or PVX_100890 or PVX_113465. MetaNetX MNXR99148.